HIP1R (Homo sapiens): relations recorded in Comparative Toxicogenomics Database
Pathway Commons computed the links between genes from records about chemicals. Many just mean that two genes share a chemical or a treatment in the cited papers.

HIP1R has its expression controlled by INS [PMID 28628672].
HIP1R is affected by 2,2',4,4'-Tetrabromodiphenyl ether [PMID 31675489]; 2,4,6-tribromophenol [PMID 31675489]; 2,4-dibromophenyl 2,4,6-tribromophenyl ether [PMID 31675489]; 3,3',5,5'-tetrabromobisphenol A [PMID 31675489]; 3-isobutyl-1-methyl-7H-xanthine [PMID 28628672]; 4,4'-sulfonyldiphenol [PMID 28628672]; S-(1,2-dichlorovinyl)-L-cysteine [PMID 35811015]; Selenium [PMID 19244175]; acrolein [PMID 32699268]; aflatoxin B1 [PMID 30157460]; alpha-pinene [PMID 32699268]; atrazine [PMID 22378314]; bisphenol A [PMID 28628672, 31675489]; bisphenol F [PMID 28628672]; cadmium dichloride [PMID 26472689]; cisplatin [PMID 27392435]; cobalt dichloride [PMID 19320972]; decabromodiphenyl ether [PMID 31675489]; dexamethasone [PMID 28628672]; doxorubicin [PMID 29803840]; indometacin [PMID 28628672]; ivermectin [PMID 32959892]; ozone [PMID 32699268]; paracetamol [PMID 22230336, 33387578]; volatile organic compound [PMID 32699268].